PEX1 (peroxisomal biogenesis factor 1)
Signalling relations curated in SPIKE. Organism: Homo sapiens.

- Upstream: ATM regulates (effect not stated) PEX1 by phosphorylation [Matsuoka 2007, PMID 17525332]
- Interacts with: PEX26 (Y2H) [PMID 17145710]